A lipid-related gene of Rattus norvegicus (LIPID MAPS Proteome Database).

EC Number: 1.-.-.-;
GO function: oxidoreductase activity (IEA)
GO component: mitochondrion (IEA); peroxisome (IEA)
Domains: Glucose/ribitol dehydrogenase; NAD(P)-binding domain; SCP2 sterol-binding domain; Short-chain dehydrogenase/reductase SDR

Name of this entry: Hsdl2, hydroxysteroid dehydrogenase like 2 (Rattus norvegicus).